Chitobiose (cpd01157) in ModelSEED biochemistry

formula C16H28N2O11, charge 0, mass 424.0; SMILES CC(=O)N[C@H]1[C@H](O[C@H]2[C@H](O)[C@@H](NC(C)=O)C(O)O[C@@H]2CO)O[C@H](CO)[C@@H](O)[C@@H]1O; InChIKey CDOJPCSDOXYJJF-CBTAGEKQSA-N

Synonyms: 2-(acetylamino)-4-O-[2-(acetylamino)-2-deoxy-beta-D-glucopyranosyl]-2-deoxy-D-glucopyranose; 2-(acetylamino)-4-O-[2-(acetylamino)-2-deoxy-beta-D-glucopyranosyl]-2-deoxy-beta-D-glucopyranose; N,N'-diacetylchitobiose; N-[2-[5-acetylamino-4,6-dihydroxy-2-(hydroxymethyl)tetrahydropyran-3-yl]oxy-4,5-dihyrdoxy-6-(hydroxymethyl)tetrahydropyran-3-yl]acetamide; CBS; Diacetylchitobiose; N,N'-Diacetylchitobiose; WURCS=2.0/2,2,1/[a2122h-1x_1-5_2*NCC/3=O][a2122h-1b_1-5_2*NCC/3=O]/1-2/a4-b1

KEGG C01674; MetaCyc CHITOBIOSE; ChEBI 28681; BiGG chtbs

Formed in:
- H2O [inside] + ATP [inside] + Chitobiose [outside] => ADP [inside] + Phosphate [inside] + H+ [inside] + Chitobiose [inside] (rxn18486, EC 3.6.3.18)
- H2O => Chitobiose (rxn22768, EC 3.2.1.-)
- H2O + CHITIN <=> Chitobiose (rxn22996, EC 3.2.1.-)
- H2O + Chitodextrins <=> Chitobiose (rxn23051, EC 3.2.1.14)
- H2O + chitotriose => N-Acetyl-D-glucosamine + Chitobiose (rxn23056, EC 3.2.1.52)
- Chitobiose [outside] <=> Chitobiose [inside] (rxn29180)
- H+ [outside] + Chitobiose [outside] <=> H+ [inside] + Chitobiose [inside] (rxn29551)
- H+ [inside] + Chitobiose [outside] <=> H+ [outside] + Chitobiose [inside] (rxn29830)
- H2O + Chitodextrins <=> 2 Chitobiose (rxn41574, EC 3.2.1.200, 3.2.1.201)
- H2O + Chitodextrins <=> Chitobiose + chitotriose (rxn43685, EC 3.2.1.202)
- H2O + Chitin-NAc-2-deoxy-2-amino-D-gluconate <=> N-Acetyl-D-glucosaminate + Chitobiose (rxn45004)
- Phosphate + Man1GlcNAc2 <=> D-Mannose1-phosphate + Chitobiose (rxn45960)
- H2O + Chitin <=> Chitobiose + [(1->4)-N-acetyl-beta-D-glucosaminyl](n-2) (rxn53001)
Consumed in:
- H2O + Chitobiose => 2 N-Acetyl-D-glucosamine (rxn00016, EC 3.2.1.52)
- H2O + Chitobiose => 2 N-Acetyl-beta-D-glucosamine (rxn15005, EC 3.2.1.52)
- Phosphate + Chitobiose <=> N-Acetyl-D-glucosamine + N-Acetyl-alpha-D-glucosamine 1-phosphate (rxn16784, EC 2.4.1.280)
- Phosphate + Chitobiose <=> N-Acetyl-beta-D-glucosamine + N-Acetyl-alpha-D-glucosamine 1-phosphate (rxn16785, EC 2.4.1.280)
- H2O + Chitobiose <=> Acetate + 2-(acetylamino)-4-O-(2-amino-2-deoxy-beta-D-glucopyranosyl)-2-deoxy-beta-D-glucopyranose (rxn19294, EC 3.5.1.105)
- H2O + Chitobiose <=> Acetate + 2-acetamido-4-O-(2-amino-2-deoxy-beta-D-glucopyranosyl)-2-deoxy-D-glucose (rxn22985, EC 3.5.1.-)
- Phosphoenolpyruvate [inside] + Chitobiose [outside] => Pyruvate [inside] + chitobiose-6-phosphate [inside] (rxn27342)
- H+ [inside] + Chitobiose [outside] + PTSH-PHOSPHORYLATED [inside] <=> chitobiose-6-phosphate [inside] + Protein-Histidines [inside] (rxn41867)
- Chitobiose [outside] + N(pros)-phospho-L-histidyl-[protein] [inside] <=> chitobiose-6-phosphate [inside] + L-histidyl-[protein] [inside] (rxn50186)
- O2 + Chitobiose => H2O2 + N,N'-diacetylchitobiono-1,5-lactone (rxn54682)